MNXR161407: Phospholipid: diacylglycerol acyltransferase (16:1(9Z)/14:0/18:3(6Z,9Z,12Z))

Reaction: 1,2-Diacyl-sn-glycerol(16:1(9Z)/14:0) + Phosphatidylcholine(18:0/18:3(6Z,9Z,12Z)) = 1-18:0-2-lysophosphatidylcholine + Triacylglycerol (16:1(9Z)/14:0/18:3(6Z,9Z,12Z))
Not balanced or not checked.
Compounds:
- 1,2-Diacyl-sn-glycerol(16:1(9Z)/14:0) (MNXM1091519; biggM:12dgr1619Z140)
- Phosphatidylcholine(18:0/18:3(6Z,9Z,12Z)) (MNXM1093754; biggM:pc180183n6)
- 1-18:0-2-lysophosphatidylcholine (MNXM1091651; biggM:1agpc180)
- Triacylglycerol (16:1(9Z)/14:0/18:3(6Z,9Z,12Z)) (MNXM1094189; biggM:tag1619Z140183n6)

The same reaction in each source database:
- BiGG PLDAGAT_HDE_MYRS_GLNA_PC_4_c (Phospholipid: diacylglycerol acyltransferase (16:1(9Z)/14:0/18:3(6Z,9Z,12Z))): 1-18:0-2-lysophosphatidylcholine + Triacylglycerol (16:1(9Z)/14:0/18:3(6Z,9Z,12Z)) = 1,2-Diacyl-sn-glycerol(16:1(9Z)/14:0) + Phosphatidylcholine(18:0/18:3(6Z,9Z,12Z))
